Relations of Homo sapiens GUCY2C in Recon X, through Pathway Commons
Pathway Commons derived these pairs by rule from the database's reactions. Any PMIDs belong to those reactions, and may not test the pair.

GUCY2C catalyses a step that follows the step catalysed by ALDH1A3 [PMID 1352257, 7601467, 7761400, 7777544, 7954658, 8838319 and 9 more]; ALDH3A1 [PMID 1352257, 7601467, 7761400, 7777544, 7954658, 8838319 and 9 more]; ALDH3B1 [PMID 1352257, 7601467, 7761400, 7777544, 7954658, 8838319 and 9 more]; ALDH3B2 [PMID 1352257, 7601467, 7761400, 7777544, 7954658, 8838319 and 9 more]; ITPA [PMID 1352257, 7601467, 7761400, 7777544, 7954658, 8838319 and 9 more]; NME1 [PMID 1352257, 7601467, 7761400, 7777544, 7954658, 8838319 and 9 more]; NME2 [PMID 1352257, 7601467, 7761400, 7777544, 7954658, 8838319 and 9 more]; NME3 [PMID 1352257, 7601467, 7761400, 7777544, 7954658, 8838319 and 8 more]; NME6 [PMID 1352257, 7601467, 7761400, 7777544, 7954658, 8838319 and 8 more].
GUCY2C catalyses a step that precedes the step catalysed by ABCC4 [PMID 1352257, 7601467, 7761400, 7777544, 7954658, 8838319 and 13 more]; PDE10A [PMID 1352257, 7601467, 7761400, 7777544, 7954658, 8786098 and 24 more]; PDE11A [PMID 1352257, 7601467, 7761400, 7777544, 7954658, 8786098 and 24 more]; PDE1B [PMID 1352257, 7601467, 7761400, 7777544, 7954658, 8786098 and 24 more]; PDE1C [PMID 1352257, 7601467, 7761400, 7777544, 7954658, 8786098 and 24 more]; PDE3A [PMID 1352257, 7601467, 7761400, 7777544, 7954658, 8786098 and 24 more]; PDE5A [PMID 1352257, 7601467, 7761400, 7777544, 7954658, 8786098 and 24 more]; PDE6A [PMID 1352257, 7601467, 7761400, 7777544, 7954658, 8786098 and 24 more]; PDE6B [PMID 1352257, 7601467, 7761400, 7777544, 7954658, 8786098 and 24 more]; PDE6C [PMID 1352257, 7601467, 7761400, 7777544, 7954658, 8786098 and 24 more]; PDE6D [PMID 1352257, 7601467, 7761400, 7777544, 7954658, 8786098 and 24 more]; PDE6G [PMID 1352257, 7601467, 7761400, 7777544, 7954658, 8786098 and 24 more]; PDE6H [PMID 1352257, 7601467, 7761400, 7777544, 7954658, 8786098 and 24 more].
GUCY2C controls consumption of GTP(4-) [PMID 1352257, 7601467, 7761400, 7777544, 7954658, 8838319 and 8 more].
GUCY2C controls production of 3',5'-cyclic GMP(1-) [PMID 1352257, 7601467, 7761400, 7777544, 7954658, 8838319 and 8 more].